A KEGG ortholog group

[Functional classification]
* KEGG Orthology (KO) > Brite Hierarchies > Protein families: genetic information processing > Membrane trafficking
* Membrane trafficking > Endosome - Lysosome transport > Rab GTPases and associated proteins > Rab associated proteins

Name of this ortholog: DENN domain-containing protein 3
KEGG ortholog K20162
Symbol: DENND3

[Genes in model organisms]
* Homo sapiens (human): DENND3
* Mus musculus (house mouse): Dennd3
* Rattus norvegicus (rat): Dennd3
* Danio rerio (zebrafish): dennd3b, dennd3a

[Cross-references]
* GO: 0005085

[References]
* Yoshimura S et al. Family-wide characterization of the DENN domain Rab GDP-GTP exchange factors. J Cell Biol 191:367-81 (2010) doi:10.1083/jcb.201008051
